# tau-Protein
KEGG compound C01867

Reactions
ATP + tau-Protein <=> ADP + O-Phospho-tau-protein (R03744, EC 2.7.11.26)

Comment
Generic compound in reaction hierarchy

Cross-references
PubChem: 4981
